Pathway figure: Amidation Step of Diphthamide Biosynthesis in Yeast Requires DPH6, a Gene Identified through Mining the DPH1-DPH5 Interaction Network
Paper: The Amidation Step of Diphthamide Biosynthesis in Yeast Requires DPH6, a Gene Identified through Mining the DPH1-DPH5 Interaction Network. Shanow Uthman, et al. PLoS Genet. 2013 Feb;9(2):e1003334. PMC3585130, F2
Candidate Homo sapiens genes, from OCR of the figure and alias matching: DPH1, DPH2, DPH5, LAP3, NDE1, DPH7, DPH6
Candidate Mus musculus genes, from OCR of the figure and alias matching: Dph1, Dph2, Dph5, Lap3, Nde1, Dph7, Dph6

Caption: (A) SGA database (DRYGIN). Genetic interaction profiles among DPH1, DPH2, DPH4, DPH5, YBR246w and YLR143w query gene deletion strains and 3885 or 4457 array ORF mutants were extracted from data for a total of ∼1700 query strains deposited at DRYGIN (for full details, see excel spread sheet in ). Ranking of top interactors for each query ORF was according to PCC (Pearson correlation coefficient) determination. For simplicity, array ORFs DPH1, DPH2, DPH4, DPH5, EFT1, EFT2 (shown in bold) as well as potentially diphthamide related candidate loci YLR143w and YBR246w (red circles) are listed that score repeatedly as significantly high interactors of the query ORFs. (B) Yeast Fitness database (FitDB). Genes whose deletions phenocluster with the six query ORFs above were extracted from FitDB, which is based on genome-scale co-fitness defect analysis of homozygous yeast deletion mutants in response to greater than 1144 different conditions. For simplicity, the top ten interactors for three of the six query genes (DPH5, YLR143w and YBR246w: pale blue central nodes) above are depicted. (C) Representation of the tightly clustered and expanded DPH1-DPH7 gene network where nodes (pale blue) correspond to individual DPH gene family members and edges connect gene pairs by PCC>0.14. Enhanced gene interaction strength is proportional to PCC stringency. Enriched GO process likelihoods in the diphthamide modification pathway are listed as P-values for the identified candidates DPH6/YLR143w and DPH7/YBR246w.
